Dibromobisphenol A (cpd09474) in ModelSEED biochemistry

formula C15H14Br2O2, charge 0, mass 386.0; SMILES CC(C)(c1ccc(O)c(Br)c1)c1ccc(O)c(Br)c1; InChIKey CKNCVRMXCLUOJI-UHFFFAOYSA-N

Synonyms: 3,3'-Dibromobisphenol A

KEGG C13622

Formed in:
- H+ + Tribromobisphenol A <=> HBr + Dibromobisphenol A (rxn04686, EC 1.97.1.-)
Consumed in:
- H+ + Dibromobisphenol A <=> HBr + Monobromobisphenol A (rxn04687, EC 1.97.1.-)